PERiods (Period homologs)
Signalling relations curated in SPIKE. Organism: Homo sapiens.
Genes in this family encode components of the circadian rhythms of locomotor activity, metabolism, and behavior

Family with members: PER1, PER3, PER2